Phospholipid metabolism in Actinobacillus succinogenes (strain ATCC 55618 / DSM 22257 / CCUG 43843 / 130Z)

Class: Lipid metabolism

Member: Phosphate acyltransferase, gene plsX (Asuc_2004), UniProt A6VQV3, EC 2.3.1.274
  a fatty acyl-[ACP] + phosphate = an acyl phosphate + holo-[ACP] [RHEA:42292]
  Location: Cytoplasm
  Evidence for the pathway: by sequence model
Member: Glycerol-3-phosphate acyltransferase, gene plsY (Asuc_1883), UniProt A6VQI5, EC 2.3.1.275
  an acyl phosphate + sn-glycerol 3-phosphate = a 1-acyl-sn-glycero-3-phosphate + phosphate [RHEA:34075]
  Location: Cell inner membrane; Multi-pass membrane protein
  Function: Catalyzes the transfer of an acyl group from acyl-phosphate (acyl-PO(4)) to glycerol-3-phosphate (G3P) to form lysophosphatidic acid (LPA). This enzyme utilizes acyl-phosphate as fatty acyl donor, but not acyl-CoA or acyl-ACP.
  Evidence for the pathway: by sequence model
